Ethylene Biosynthesis (MetaCyc pathway class)

ModelSEED biochemistry holds 43 reactions in this class.

Broader classes: Plant Hormone Biosynthesis; Hormone Biosynthesis

Pathways whose reactions all fall in this class (9):
- Calvin-Benson-Bassham cycle (13 reactions)
- ethylene biosynthesis I (plants) (3 reactions)
- ethylene biosynthesis II (microbes) (6 reactions)
- ethylene biosynthesis III (microbes) (8 reactions)
- ethylene biosynthesis V (engineered) (27 reactions)
- oxygenic photosynthesis (19 reactions)
- pentose phosphate pathway (partial) (3 reactions)
- photosynthesis light reactions (6 reactions)
- S-adenosyl-L-methionine biosynthesis (1 reactions)